# PvdS  regulon

Organism: Pseudomonas aeruginosa PAO1
Source: CollecTF

Activated targets (27):
- pvdF (PA2396), pyoverdine synthetase F: site GGTATTTAGCG at NC_002516.2:2653220-2653230, Beta-gal reporter assay, EMSA, In-vitro transcription, Site directed mutagenesis, Visual sequence inspection, PMID 11222621; site TAAATTGCAGGCGATGCCGTTCGT at NC_002516.2:2653167-2653190, Beta-gal reporter assay, Consensus search, DNA-array expression analysis, PMID 12207696
- pvdE (PA2397), pyoverdine biosynthesis protein PvdE: site ACGTAAATTGC at NC_002516.2:2653183-2653193, Beta-gal reporter assay, EMSA, In-vitro transcription, Site directed mutagenesis, Visual sequence inspection, PMID 11222621; site TAAATACCGGGCATCCTGCTTCGT at NC_002516.2:2653223-2653246, Beta-gal reporter assay, Consensus search, DNA-array expression analysis, PMID 12207696
- pvdA (PA2386), L-ornithine N5-oxygenase: site TAAATTTCATTTCCCTGTCCTCGT at NC_002516.2:2640342-2640365, Beta-gal reporter assay, Consensus search, DNA-array expression analysis, PMID 12207696
Operon PA2412 to PA2411
  - PA2412, hypothetical protein: site TAATTTTCCCGCCGGGCTTTTCGT at NC_002516.2:2694821-2694844, Beta-gal reporter assay, Consensus search, DNA-array expression analysis, PMID 12207696
  - PA2411, thioesterase
- pvdH (PA2413), diaminobutyrate--2-oxoglutarate aminotransferase: site TAAATCCGTGCGTCCCTCCTGCGT at NC_002516.2:2696341-2696364, Beta-gal reporter assay, Consensus search, DNA-array expression analysis, PMID 12207696
- PA2427, hypothetical protein: site TAAATTCGCGGCGGGATGCGACGT at NC_002516.2:2723253-2723276, Beta-gal reporter assay, Consensus search, DNA-array expression analysis, PMID 12207696
Operon PA2452 to PA2451
  - PA2452: site CAAATTTCCGCTGTGATCGTACGT at NC_002516.2:2754496-2754519, Beta-gal reporter assay, Consensus search, DNA-array expression analysis, PMID 12207696
  - PA2451, pseudo
Operon PA2393 to PA2395
  - PA2393, dipeptidase: site TAAATTTTCCCGCTCCGGCCTCGT at NC_002516.2:2648528-2648551, Beta-gal reporter assay, Consensus search, DNA-array expression analysis, PMID 12207696
  - pvdN (PA2394), pyoverdine biosynthesis protein PvdN
  - pvdO (PA2395), pyoverdine biosynthesis protein PvdO
Operon PA2425 to PA2424
  - pvdG (PA2425), pyoverdine biosynthesis protein PvdG: site TAATTATTTGCCGTTGTTATCCGT at NC_002516.2:2721664-2721687, Beta-gal reporter assay, Consensus search, DNA-array expression analysis, PMID 12207696
  - pvdL (PA2424), peptide synthase
Operon PA2402 to PA2400
  - PA2402, peptide synthase: site TAATTTTCACGATGTGTCGTCCGT at NC_002516.2:2687234-2687257, Beta-gal reporter assay, Consensus search, DNA-array expression analysis, PMID 12207696
  - pvdJ (PA2400), pyoverdine biosynthesis protein PvdJ
Operon PA2389 to PA2391
  - pvdR (PA2389), pyoverdine biosynthesis protein PvdR: site TAAATTTAGCCGCCCTGGCCTCGT at NC_002516.2:2642039-2642062, Beta-gal reporter assay, Consensus search, DNA-array expression analysis, PMID 12207696
  - pvdT (PA2390), pyoverdine biosynthesis protein PvdT
  - opmQ (PA2391), hypothetical protein
- pvdP (PA2392), pyoverdine biosynthesis protein PvdP: site TAAATTTGCCGACGGAAGGAACGT at NC_002516.2:2648455-2648478, Beta-gal reporter assay, Consensus search, DNA-array expression analysis, PMID 12207696
- PA5150, short-chain dehydrogenase: site GAAAGATCCGCCGCGGCGATTCGT at NC_002516.2:5799488-5799511, Beta-gal reporter assay, Consensus search, DNA-array expression analysis, PMID 12207696
- PA1134, hypothetical protein: site TAAACCGGCCTGGCGCAGCATCGT at NC_002516.2:1226334-1226357, Beta-gal reporter assay, Consensus search, DNA-array expression analysis, PMID 12207696
- piv (PA4175), endopeptidase IV: site TAAAAAATATTTGAACGACTCCGT at NC_002516.2:4671223-4671246, Beta-gal reporter assay, Consensus search, DNA-array expression analysis, PMID 12207696
- PA0346, hypothetical protein: site TGAATCGTGCCCGGCCAACGGCGT at NC_002516.2:389176-389199, Beta-gal reporter assay, Consensus search, DNA-array expression analysis, PMID 12207696
- PA0818, hypothetical protein: site TGAATGGCCGCTTCGATTCCTCGT at NC_002516.2:895724-895747, Beta-gal reporter assay, Consensus search, DNA-array expression analysis, PMID 12207696
- PA4833, hypothetical protein: site TAAAACCGTCAAGCCTTTATCCGT at NC_002516.2:5423945-5423968, Beta-gal reporter assay, Consensus search, DNA-array expression analysis, PMID 12207696
- mvfR (PA1003), transcriptional regulator MvfR: site TAAATATCCGGATTTTCTTTTCGT at NC_002516.2:1087442-1087465, Beta-gal reporter assay, Consensus search, DNA-array expression analysis, PMID 12207696

Regulator gene: G3XCV1, extracytoplasmic-function sigma-70 factor
